Cyclin-dependent kinase inhibitor 1 (CDKN1A, UniProt P38936)

Organism: Homo sapiens

Function:
May be involved in p53/TP53 mediated inhibition of cellular proliferation in response to DNA damage. Binds to and inhibits cyclin-dependent kinase activity, preventing phosphorylation of critical cyclin-dependent kinase substrates and blocking cell cycle progression. Functions in the nuclear localization and assembly of cyclin D-CDK4 complex and promotes its kinase activity towards RB1. At higher stoichiometric ratios, inhibits the kinase activity of the cyclin D-CDK4 complex. Inhibits DNA synthesis by DNA polymerase delta by competing with POLD3 for PCNA binding (PubMed:11595739).

Regulation:
Cyclin-dependent kinase inhibitor 1 activates (+) Cyclin-dependent kinase inhibitor 1